vanillin and vanillate degradation II

Organisms with evidence: Sphingomonas sp. SYK6, Pseudomonas sp. HR199, Sphingobium sp. SYK-6
Source: MetaCyc
The source copy stores no step order; order and directions below are inferred from shared metabolites.

Identifier: PWY-7098
Pathway class: Vanillin Degradation
Expected taxonomic range: Bacteria
Key reactions: vanillate monooxygenase

Reaction steps:
1. vanillin + H2O + NAD+ => vanillate + NADH + 2 H+ (EC 1.2.1.67; 1.2.1.67-RXN)
   enzyme: vanillin dehydrogenase [Sphingomonas sp. SYK6], encoded by ligV (A2PZP3)
   enzyme: vanillin dehydrogenase [Pseudomonas sp. HR199], encoded by vdh (O05619)
   enzyme: vanillin dehydrogenase [Sphingobium sp. SYK-6], encoded by bzaA (G2IKR4), desV (G2IKV5)
2. vanillate + oxygen + NADH + H+ => protocatechuate + formaldehyde + NAD+ + H2O (EC 1.14.13.82; RXN-10891)
   enzyme: vanillate monooxygenase [Pseudomonas sp. HR199], encoded by vanA (O05616) + vanB (O05617)

Genes (6): ligV, vdh, bzaA, desV, vanA, vanB
